Ortholog: tetratricopeptide repeat protein 29
KEGG ortholog K24937
Symbol: TTC29

[Genes in model organisms]
Homo sapiens (human): TTC29
Rattus norvegicus (rat): Ttc29
